(Z)-hex-4-en-1-ol
Uraba lugens, Comparative Toxicogenomics Database, MeSH C509809

Effects on cell and tissue processes:
- [(Z)-hex-4-en-1-ol analog results in increased sensory perception of chemical stimulus] which results in increased positive regulation of neuronal action potential, in Sensilla, Olfactory Receptor Neurons (PMID 25937382)
- [(Z)-hex-4-en-1-ol results in increased sensory perception of chemical stimulus] which results in increased positive regulation of neuronal action potential, in Sensilla, Olfactory Receptor Neurons (PMID 25937382)
- (Z)-hex-4-en-1-ol analog results in increased sensory perception of chemical stimulus, in Sensilla, Olfactory Receptor Neurons (PMID 25937382)
- (Z)-hex-4-en-1-ol results in increased sensory perception of chemical stimulus, in Sensilla, Olfactory Receptor Neurons (PMID 25937382)
